1-(9Z,12Z-octadecadienoyl)-glycerol + (9Z)-octadecenoyl-CoA = 1-(9Z,12Z-octadecadienoyl)-2-(9Z-octadecenoyl)-glycerol + CoA
Rhea reaction RHEA:38131

Left side:
- 1-(9Z,12Z-octadecadienoyl)-glycerol [1-monolinolein]: CHEBI:75568; formula C21H38O4, charge 0; SMILES CCCCC/C=C\C/C=C\CCCCCCCC(=O)OCC(O)CO
- (9Z)-octadecenoyl-CoA [oleoyl-CoA(4−)]: CHEBI:57387; formula C39H64N7O17P3S, charge -4; SMILES CCCCCCCC/C=C\CCCCCCCC(=O)SCCNC(=O)CCNC(=O)[C@H](O)C(C)(C)COP(=O)([O-])OP(=O)([O-])OC[C@H]1O[C@@H](n2cnc3c(N)ncnc32)[C@H](O)[C@@H]1OP(=O)([O-])[O-]
Right side:
- 1-(9Z,12Z-octadecadienoyl)-2-(9Z-octadecenoyl)-glycerol [1-linoleoyl-2-oleoylglycerol]: CHEBI:75614; formula C39H70O5, charge 0; SMILES CCCCC/C=C\C/C=C\CCCCCCCC(=O)OCC(CO)OC(=O)CCCCCCC/C=C\CCCCCCCC
- CoA [coenzyme A(4−)]: CHEBI:57287; formula C21H32N7O16P3S, charge -4; SMILES CC(C)(COP(=O)([O-])OP(=O)([O-])OC[C@H]1O[C@@H](n2cnc3c(N)ncnc32)[C@H](O)[C@@H]1OP(=O)([O-])[O-])[C@@H](O)C(=O)NCCC(=O)NCCS
Reaction SMILES (left to right): CCCCC/C=C\C/C=C\CCCCCCCC(=O)OCC(O)CO.CCCCCCCC/C=C\CCCCCCCC(=O)SCCNC(=O)CCNC(=O)[C@H](O)C(C)(C)COP(=O)([O-])OP(=O)([O-])OC[C@H]1O[C@@H](N2C=NC3=C2N=CN=C3N)[C@H](O)[C@@H]1OP(=O)([O-])[O-]>>CCCCC/C=C\C/C=C\CCCCCCCC(=O)OCC(CO)OC(=O)CCCCCCC/C=C\CCCCCCCC.CC(C)(COP(=O)([O-])OP(=O)([O-])OC[C@H]1O[C@@H](N2C=NC3=C2N=CN=C3N)[C@H](O)[C@@H]1OP(=O)([O-])[O-])[C@@H](O)C(=O)NCCC(=O)NCCS
Status: approved, chemically balanced.
Specific form of: a 1-acylglycerol + an acyl-CoA = a 1,2-diacylglycerol + CoA (RHEA:39943)

Enzymes curated in Swiss-Prot (5 proteins, 3 organisms):
- Mus musculus (Mouse): Mogat2, 2-acylglycerol O-acyltransferase 2 (Q80W94; physiological direction left-to-right; experimental; PMID:12730219); Mogat1, 2-acylglycerol O-acyltransferase 1 (Q91ZV4; physiological direction left-to-right; curator inference; PMID:12621063)
- Bos taurus (Bovine): MOGAT1, 2-acylglycerol O-acyltransferase 1 (Q70VZ7; physiological direction left-to-right; by similarity)
- Homo sapiens (Human): MOGAT2, 2-acylglycerol O-acyltransferase 2 (Q3SYC2; physiological direction left-to-right; curator inference; PMID:12621063); MOGAT1, 2-acylglycerol O-acyltransferase 1 (Q96PD6; physiological direction left-to-right; by similarity)

Literature: PMID:12621063, PMID:12730219
